microRNA: hsa-miR-3182
Species: Homo sapiens
Database: miRTarBase
Content: experimentally tested microRNA to target interactions; genes are those of the organism named

Weak evidence from HITS-CLIP, PMID 19536157 (7):
CHMP3, BACE2, ZNF391, SZT2, RNF103-CHMP3, CYB5R4, SYK

Weak evidence from HITS-CLIP, PMID 21572407 (1):
- PDCD10 (programmed cell death 10)

Weak evidence from HITS-CLIP, PMID 23313552 (3):
KDELR1, NAIF1, NR3C1

Weak evidence from HITS-CLIP, PMID 23824327 (44):
DZIP1L NCS1 EDARADD CLNK RDH13 CCR5 IRAG1 HYCC2 FASN TASOR MYOCD CACNG8 BDP1 NFIC UBN1 SPOP GJD3 TNRC6C CLIC5 GXYLT1 AP1M1 SLC43A2 CXXC5 PDE3A ZZZ3
SMARCE1 TNFRSF13C RBMS3 TNFSF4 EPB41L4B DENND5B NFKBID RGS6 PLCXD3 TIPE2 EMCN RUSC2 GPR107 BPNT1 CRISPLD2 LENG9 COL19A1 LMX1A NIPA1

Weak evidence from HITS-CLIP, PMID 27418678 (2):
SEMA6D, POTED

Weak evidence from PAR-CLIP, HITS-CLIP, PMID 21572407 (1):
- LONRF3 (LON peptidase N-terminal domain and ring finger 3)

Weak evidence from PAR-CLIP, PMID 20371350 (6):
ABHD17C, ARF1, FAM204A, LSM14A, SPINT2, TRIM10

Weak evidence from PAR-CLIP, PMID 21572407 (1):
- TMEM101 (transmembrane protein 101)

Weak evidence from PAR-CLIP, PMID 22012620 (4):
RPL28, CASP16P, CASTOR3P, CD2AP

Weak evidence from PAR-CLIP, PMID 22100165 (6):
HS3ST1, KCNN3, MSH3, PCP4L1, RNF20, ZNF418

Weak evidence from PAR-CLIP, PMID 23446348 (3):
ARHGAP21 CREBRF RNF222

Weak evidence from PAR-CLIP, PMID 23592263 (2):
IFNLR1, PDZD11

Weak evidence from PAR-CLIP, PMID 26701625 (2):
TPD52L2, ZFP36L1

Weak evidence from PAR-CLIP, PMID 27292025 (2):
- CISD2 (CDGSH iron sulfur domain 2)
- CLCN3 (Cl-/H+ antiporter 3)
